Pathway figure: Mechanisms underlying SALL4 regulation and function in colorectal cancer
Paper: SALL4 in gastrointestinal tract cancers: upstream and downstream regulatory mechanisms. Tairan Wang, et al. Mol Med. 2024;30(NA). PMC11000312, F3
Automatic matches of the figure's words to Homo sapiens gene names (unchecked): SALL4, MIR508, GLI1, CTNNB1

Caption: Mechanisms underlying SALL4 regulation and function in colorectal cancer. In colorectal cancer, miR-508 and miR-219-5p suppress SALL4 expression by interacting with its 3′ UTR sequence, while miR-3622a-3p promotes SALL4 mRNA degradation as a tumor suppressor. SALL4 knockdown in CRC cells inhibits Bcl-2 expression and induces cell apoptosis. In CRC cells, SALL4 regulates Gli1 promoting the invasion and migration. SALL4 also targets β-catenin in colorectal cancer, further activating the Wnt/β-catenin pathways
